(S)-5-Amino-3-oxohexanoate (cpd02294) in ModelSEED biochemistry

formula C6H11NO3, charge 0, mass 145.0; SMILES C[C@H]([NH3+])CC(=O)CC(=O)[O-]; InChIKey FAASBXNEOGMQHS-BYPYZUCNSA-N

Synonyms: (3)-3-keto-5-aminohexanoate; (5S)-5-amino-3-oxohexanoate; (5S)-5-ammonio-3-oxohexanoate; (S)-3-keto-5-aminohexanoate; (S)-5-Amino-3-oxohexanoic acid; 3-keto-5-aminohexanoate

KEGG C03656; MetaCyc CPD-159; ChEBI 58523

Formed in:
- H2O + NAD + (3S,5S)-3,5-Diaminocaproate <=> NADH + NH3 + H+ + (S)-5-Amino-3-oxohexanoate (rxn02403, EC 1.4.1.11)
- H2O + NAD + (3S,5S)-3,5-diaminocaproate <=> NADH + NH3 + H+ + (S)-5-Amino-3-oxohexanoate (rxn17239, EC 1.4.1.11)
Consumed in:
- Acetyl-CoA + (S)-5-Amino-3-oxohexanoate <=> Acetoacetate + 3-Aminobutanoyl-CoA (rxn20665, EC 2.3.1.247)
- Acetyl-CoA + (S)-5-Amino-3-oxohexanoate <=> Acetoacetate + L-3-Aminobutyryl-CoA (rxn40325)